Organism: Arabidopsis thaliana
Source: PlantRegMap

Targets (3):
- ELF4 (AT2G40080), EARLY FLOWERING-like protein (DUF1313): FunTFBS, literature, motif, motif_CE, motif_DGF (seedling)
- FHL (AT5G02200), far-red-elongated hypocotyl1-like protein: FunTFBS, literature, motif, motif_CE, motif_DGF (seedling)
- FHY1 (AT2G37678), far-red elongated hypocotyl 1: FunTFBS, literature, motif, motif_DGF (seed coat)

Regulon: FAR1 regulon
Regulator gene: AT4G15090, fatty acid reductase 1
